Caption: Black bar: control group (rats receiving only common chow); white bar: high fat-diet (HFD) group (rats receiving only an HFD); gray bar: vine tea (VT) group (VT, 2000 mg/L, and HFD). Data are presented as the means ± SEM. *P<0.05, **P<0.01 compared to normal control; #P<0.05, ##P<0.01 compared to HFD model group, n = 6.
Paper: Metabolomics reveals that vine tea (Ampelopsis grossedentata) prevents high-fat-diet-induced metabolism disorder by improving glucose homeostasis in rats. Wenting Wan, et al. PLoS One. 2017;12(8):e0182830. PMC5558946, F4
Pathway figure: Metabolomics reveals that vine tea (Ampelopsis grossedentata) prevents high-fat-diet-induced metabolism disorder by improving glucose homeostasis in rats
